Organism: Mycobacterium tuberculosis (strain CDC 1551 / Oshkosh)

Member: Glutamate--cysteine ligase EgtA, gene egtA (MT3807), UniProt P9WPK6, EC 6.3.2.2
  L-cysteine + L-glutamate + ATP = gamma-L-glutamyl-L-cysteine + ADP + phosphate + H(+) [RHEA:13285]
  Function: Catalyzes the synthesis of gamma-glutamylcysteine (gamma-GC) which is used as substrate for the biosynthesis of the low-molecular thiol compound ergothioneine (ERG) (By similarity). ERG is one of the major redox buffers which protects bacteria against redox stressors and antibiotics; loss of ERG or mycothiol (MSH, the other major redox buffer in this bacteria) leads to respiratory alterations and bioenergetic deficiencies that negatively impact virulence (PubMed:26774486).
  Evidence for the pathway: curator inference (PMID:26774486)
Member: Hercynine oxygenase, gene egtB (MT3806), UniProt Q7D513, EC 1.14.99.50
  gamma-L-glutamyl-L-cysteine + hercynine + O2 = gamma-L-glutamyl-hercynylcysteine S-oxide + H2O [RHEA:42672]
  Cofactors: Fe(2+)
  Function: Catalyzes the oxidative sulfurization of hercynine (N-alpha,N-alpha,N-alpha-trimethyl-L-histidine) into hercynyl-gamma-L-glutamyl-L-cysteine sulfoxide, a step in the biosynthesis pathway of ergothioneine (ERG) (By similarity). ERG is one of the major redox buffers which protects bacteria against redox stressors and antibiotics; loss of ERG or mycothiol (MSH, the other major redox buffer in this bacteria) leads to respiratory alterations and bioenergetic deficiencies that negatively impact virulence (PubMed:26774486).
  Evidence for the pathway: curator inference (PMID:26774486)
Member: Gamma-glutamyl-hercynylcysteine sulfoxide hydrolase, gene egtC (MT3805), UniProt Q8VIV2, EC 3.5.1.118
  gamma-L-glutamyl-hercynylcysteine S-oxide + H2O = S-(hercyn-2-yl)-L-cysteine S-oxide + L-glutamate [RHEA:42684]
  Function: Catalyzes the hydrolysis of the gamma-glutamyl amide bond of hercynyl-gamma-L-glutamyl-L-cysteine sulfoxide to produce hercynylcysteine sulfoxide, a step in the biosynthesis pathway of ergothioneine (By similarity). ERG is one of the major redox buffers which protects bacteria against redox stressors and antibiotics; loss of ERG or mycothiol (MSH, the other major redox buffer in this bacteria) leads to respiratory alterations and bioenergetic deficiencies that negatively impact virulence (PubMed:26774486).
  Evidence for the pathway: curator inference (PMID:26774486)
Member: Histidine N-alpha-methyltransferase, gene egtD (MT3804), UniProt P9WN46, EC 2.1.1.44
  L-histidine + 3 S-adenosyl-L-methionine = hercynine + 3 S-adenosyl-L-homocysteine + 3 H(+) [RHEA:38471]
  Function: Catalyzes the SAM-dependent triple methylation of the alpha-amino group of histidine to form hercynine, a step in the biosynthesis pathway of ergothioneine (ERG). ERG is one of the major redox buffers which protects bacteria against redox stressors and antibiotics; loss of ERG or mycothiol (MSH, the other major redox buffer in this bacteria) leads to respiratory alterations and bioenergetic deficiencies that negatively impact virulence (PubMed:26774486).
  Evidence for the pathway: curator inference (PMID:26774486)
Member: Hercynylcysteine sulfoxide lyase, gene egtE (MT3803), UniProt Q7D515, EC 4.4.1.36
  S-(hercyn-2-yl)-L-cysteine S-oxide + AH2 + H(+) => ergothioneine + pyruvate + A + NH4(+) [RHEA:42688]
  S-(hercyn-2-yl)-L-cysteine S-oxide + H2O => 2-sulfenohercynine + pyruvate + NH4(+) [RHEA:52780]
  Cofactors: pyridoxal 5'-phosphate
  Evidence for the pathway: curator inference (PMID:26774486)

Pathway: ergothioneine biosynthesis (amino-acid biosynthesis) in Mycobacterium tuberculosis (strain CDC 1551 / Oshkosh).
